Reaction: 1,2-Diacyl-sn-glycerol(20:5(5Z,8Z,11Z,14Z,17Z)/20:5(5Z,8Z,11Z,14Z,17Z)) + Phosphatidylcholine(18:1(9Z)/18:2(9Z,12Z)) = 1-18:1(9Z)-2-lysophosphatidylcholine + Triacylglycerol (20:5(5Z,8Z,11Z,14Z,17Z)/20:5(5Z,8Z,11Z,14Z,17Z)/18:2(9Z,12Z))
Not balanced or not checked.
Compounds:
- 1,2-Diacyl-sn-glycerol(20:5(5Z,8Z,11Z,14Z,17Z)/20:5(5Z,8Z,11Z,14Z,17Z)) (MNXM1091561; biggM:12dgr205n3)
- Phosphatidylcholine(18:1(9Z)/18:2(9Z,12Z)) (MNXM1093766; biggM:pc1819Z182n6)
- 1-18:1(9Z)-2-lysophosphatidylcholine (MNXM1091652; biggM:1agpc181)
- Triacylglycerol (20:5(5Z,8Z,11Z,14Z,17Z)/20:5(5Z,8Z,11Z,14Z,17Z)/18:2(9Z,12Z)) (MNXM1094229; biggM:tag205n3205n3182n6)

The same reaction in each source database:
- BiGG: 1-18:1(9Z)-2-lysophosphatidylcholine + Triacylglycerol (20:5(5Z,8Z,11Z,14Z,17Z)/20:5(5Z,8Z,11Z,14Z,17Z)/18:2(9Z,12Z)) = 1,2-Diacyl-sn-glycerol(20:5(5Z,8Z,11Z,14Z,17Z)/20:5(5Z,8Z,11Z,14Z,17Z)) + Phosphatidylcholine(18:1(9Z)/18:2(9Z,12Z))

Names: Phospholipid: diacylglycerol acyltransferase (20:5(5Z,8Z,11Z,14Z,17Z)/20:5(5Z,8Z,11Z,14Z,17Z)/18:2(9Z,12Z))

Source identifiers: BiGG PLDAGAT_EPA_EPA_LNA_PC_6_c
MetaNetX MNXR161153
